# HK1 (hexokinase 1)

Organism: Homo sapiens
Source: OmniPath curated transcription factor targets

Targets, with the resources that list them (1):
- SETD2 (SET domain containing 2, histone lysine methyltransferase): KEGG
